Caption: The primary pathways were colored using the KEGG mapper. Red nodes represent the targets regulated by PD in colon cancer. (A) PI3K-Akt signaling pathway. (B) MAPK signaling pathway. (C) IL-17 signaling pathway. (D) TNF signaling pathway.
Paper: Network pharmacology and molecular docking to elucidate the mechanism of pulsatilla decoction in the treatment of colon cancer. Huan Liu, et al. Front Pharmacol. 2022;13:940508. PMC9393233, F8
Pathway figure: Network pharmacology and molecular docking to elucidate the mechanism of pulsatilla decoction in the treatment of colon cancer
